# ACPP (acid phosphatase 3)

Organism: Homo sapiens
Source: DEPOD

Protein substrates and sites (1):
- ERBB2 (erb-b2 receptor tyrosine kinase 2): (in vitro and in vivo); PMID 11067847, 9705354
